Transcriptional regulation of testis differentiation

Organism: Homo sapiens
Source: Reactome R-HSA-9690406; GO: male gonad development (GO:0008584)

In humans, primordial germ cells (PGCs) are specified about 2 weeks after fertilization, a time before gastrulation (reviewed in Svingen and Koopman 2013, Mäkelä et al. 2019). PGCs are initially located extraembryonically and then migrate to colonize the gonadal ridges (genital ridges) of the embryo during the fifth week after fertilization. At this time, either ovaries and testes can originate from the gonadal ridges. That is, the cells of the gonadal ridges are initially bipotential and remain bipotential until about 42 days after conception, when transient expression of the SRY gene located on the Y chromosome in male embryos is initiated in some somatic cells of the gonadal primordium (reviewed in Sekido and Lovell-Badge 2013, Barrionuevo et al. 2013, Svingen et al. 2013, Mäkelä et al. 2019).
The transcription factors WT1, GATA4, ZFPM2 (FOG2), and the nuclear receptor NR5A1 (SF1) activate transcription of SRY (Shimamura et al. 1997, Hossain and Saunders 2001, De Santa Barbara et al. 2001, Miyamoto et al. 2008, and inferred from mouse homologs). SRY and NR5A1 then activate transcription of SOX9, one of the master regulators of testis development and maintenance (Knower et al. 2011, Croft et al. 2018, inferred from mouse homologs, reviewed in Gonen and Lovell-Badge 2019). Regulation of genes by SRY and then, when expression of SRY decreases, by SOX9 causes the specification of Sertoli cells that further organize formation of the testis by encasing the primordial germ cells in protocords, which then form fully developed testis cords.
SOX9 directly activates its own promoter to maintain SOX9 expression through development and into adulthood (Croft et al. 2018, and inferred from mouse homologs). SOX9 and GATA4 directly activate DMRT1 (inferred from mouse homologs), which maintains testis specification by maintaining expression of SOX9 and other testis-related genes. DMRT1 also acts to suppress ovarian specification by binding and repressing FOXL2 and WNT4 genes (inferred from mouse homologs). SOX9 directly activates FGF9 (inferred from mouse homologs), which acts via FGFR2 to maintain SOX9 expression, and PTGDS (inferred from mouse homologs), which converts Prostaglandin H2 to Prostaglandin D2, a critical hormone-like lipid that recruits supporting cells to Sertoli cells and acts indirectly to maintain SOX9 expression. SOX9, NR5A1, and GATA4 directly activate AMH (De Santa Barbara et al. 1998, and inferred from mouse homologs), an extracellular signaling molecule which causes regression of the Muellerian duct of the female reproductive system. SOX9 also directly activates many other genes, including DHH (Rahmoun et al. 2017, and inferred from mouse homologs), an intercellular signaling molecule required for testis formation.
Evidence (PubMed): 28472341, 22964823, 11207191, 30552336, 23018237, 11278460, 19647095, 9815658, 18445271, 9774680, 16046443, 30590466, 21412441, 30999977, 24240231

Parent pathway: Developmental Biology

Steps in order:

Step 1. WT1, NR5A1 (SF1), GATA4, ZFPM2 bind the SRY gene
Equation: WT1 + ZFPM2 + GATA4 + NR5A1 + SRY gene => WT1:NR5A1:GATA4:ZFPM2:SRY gene
Compartment: nucleoplasm
The transcription factors WT1 (Shimamura et al. 1997, Hossain and Saunders 2001, Miyamoto et al. 2008, also inferred from mouse homologs), NR5A1 (also called SF1) (De Santa Barbara et al. 2001), GATA4:ZFPM2 (also called GATA4:FOG2) (Miyamoto et al. 2008, also inferred from mouse homologs) bind the promoter of the SRY gene and activate transcription of SRY. SRY is a mammal-specific gene located on the Y chromosome that is responsible for male sex determination.
Where:
  WT1:NR5A1:GATA4:ZFPM2:SRY gene = complex of WT1, NR5A1, SRY gene, GATA4:ZFPM2
  GATA4:ZFPM2 = complex of ZFPM2, GATA4
Evidence (PubMed): 9815658, 18445271, 11207191, 11278460
Leads to: step 2

Step 2. Expression of SRY in testis differentiation
Equation: SRY gene => SRY
Compartment: nucleoplasm
Positive regulators: WT1:NR5A1:GATA4:ZFPM2:SRY gene
In the gonadal ridge (genital ridge), the SRY gene is transcribed to yield mRNA and the mRNA is translated to yield SRY protein (De Santa Barbara et al. 2001, Hossain end Saunders 2001, Miyamoto et al. 2008, also inferred from mouse homologs). Transcription of SRY is activated by WT1 (Hossain and Saunders 2001, Miyamoto et al. 2008), GATA4:ZFPM2 (also called GATA4:FOG2) (Miyamoto et al. 2008), and NR5A1 (also called SF1) (De Santa Barbara et al. 2001).
Evidence (PubMed): 18445271, 11207191, 11278460
Leads to: step 3

Step 3. SRY and NR5A1 (SF1) bind SOX9 gene
Equation: NR5A1 + SOX9 gene + SRY => SRY:NR5A1:SOX9 gene
Compartment: nucleoplasm
SRY and NR5A1 (SF1) bind several sites in the TES enhancer upstream of the SOX9 coding region (Knower et al. 2011) and the eALDI enhancer upstream of TES (Croft et al. 2018, and inferred from mouse homologs). SRY weakly enhances SOX9 expression only when NR5A1 is also bound to the TES enhancer (inferred from mouse homologs). SRY bound to eALDI more strongly activates SOX9 (Croft et al. 2018).
Where:
  SRY:NR5A1:SOX9 gene = complex of NR5A1, SOX9 gene, SRY
Evidence (PubMed): 30552336, 21412441
Leads to: step 4

Step 4. Expression of SOX9 in testis differentiation
Equation: SOX9 gene => SOX9
Compartment: nucleoplasm
Positive regulators: DMRT1:SOX9 gene | FGF9 [extracellular region] | SOX9:NR5A1:SOX9 gene | PGD2 [extracellular region] | SRY:NR5A1:SOX9 gene
Subsequent to SRY expression in the gonadal ridge, the SOX9 gene is transcribed to yield mRNA and the mRNA is translated to yield SOX9 protein (Knower et al. 2011, Croft et al. 2018). SRY and NR5A1 (SF1) bound at the TES enhancer (Knower et al. 2011) and the eALDI enhancer (upstream of the TES enhancer, Croft et al. 2018) of the SOX9 gene initially activate transcription of SOX9 (Knower et al. 2011, Croft et al. 2018, and inferred from mouse homologs). Later, SOX9 and NR5A1 activate the TES enhancer, providing a mechanism for autoregulation (Knower et al. 2011). DMRT1, itself directly activated by SOX9, also directly activates SOX9 (inferred from mouse homologs). FGF9 acting through FGFR2 (inferred from mouse homologs) and Prostaglandin D2 (Malki et al. 2005), the product of PTGDS, activate SOX9 through less well characterized mechanisms.
Where:
  DMRT1:SOX9 gene = complex of SOX9 gene, DMRT1
  SOX9:NR5A1:SOX9 gene = complex of NR5A1, SOX9, SOX9 gene
  PGD2 = prostaglandin D2(1-)
Evidence (PubMed): 15889150, 30552336, 21412441
Leads to: step 16, step 14, step 12, step 18, step 5, step 17, step 10

Step 5. SOX9 and GATA4 bind the DMRT1 gene
Equation: DMRT1 gene + GATA4 + SOX9 => SOX9:GATA4:DMRT1 gene
Compartment: nucleoplasm
SOX9 and GATA4 bind a "Sertoli Cell Signature" sequence upstream of the DMRT1 coding region (inferred from mouse homologs).
Where:
  SOX9:GATA4:DMRT1 gene = complex of DMRT1 gene, GATA4, SOX9
Leads to: step 6

Step 6. Expression of DMRT1 in testis differentiation
Equation: DMRT1 gene => DMRT1
Compartment: nucleoplasm
Positive regulators: SOX9:GATA4:DMRT1 gene
In the gonadal ridge, the DMRT1 gene is transcribed to yield mRNA and the mRNA is translated to yield DMRT1 protein (Jørgensen et al. 2012, Rahmoun et al. 2017 and inferred from mouse homologs). SOX9 and GATA4 bind the promoter of the DMRT1 gene and activate transcription of DMRT1 (Rahmoun et al. 2017 and inferred from mouse homologs). DMRT1 is initially expressed in Sertoli cells at 8-20 weeks of gestation (Jørgensen et al. 2012). Expression then shifts to spermatogonial cells.
Evidence (PubMed): 28472341, 22899867
Leads to: step 7, step 8, step 9

Step 7. DMRT1 binds the WNT4 gene
Equation: WNT4 gene + DMRT1 => DMRT1:WNT4 gene
Compartment: nucleoplasm
DMRT1 binds the WNT4 gene and represses transcription of WNT4, a promoter of ovary differentiation (inferred from mouse homologs).
Where:
  DMRT1:WNT4 gene = complex of WNT4 gene, DMRT1

Step 8. DMRT1 binds the FOXL2 gene
Equation: DMRT1 + FOXL2 gene => DMRT1:FOXL2 gene
Compartment: nucleoplasm
DMRT1 binds the FOXL2 gene and represses transcription of FOXL2, a promoter of ovary differentiation (inferred from mouse homologs).
Where:
  DMRT1:FOXL2 gene = complex of DMRT1, FOXL2 gene

Step 9. DMRT1 binds the SOX9 gene
Equation: SOX9 gene + DMRT1 => DMRT1:SOX9 gene
Compartment: nucleoplasm
DMRT1, a direct target of SOX9, binds the promoter of the SOX9 gene (inferred from mouse homologs). DMRT1 and SOX9 are responsible for maintaining expression of SOX9 after SOX9 is initially activated by SRY.

Step 10. SOX9 binds the PTGDS gene
Equation: PTGDS gene + SOX9 => SOX9:PTGDS gene
Compartment: nucleoplasm
SOX9 binds the promoter of the PTGDS gene (inferred from mouse homologs).
Where:
  SOX9:PTGDS gene = complex of PTGDS gene, SOX9
Leads to: step 11

Step 11. Expression of PTGDS in testis differentiation
Equation: PTGDS gene [nucleoplasm] => PTGDS [endoplasmic reticulum membrane]
Positive regulators: SOX9:PTGDS gene [nucleoplasm]
In the developing testis, the PTGDS gene is transcribed to yield mRNA and the mRNA is translated to yield PTGDS protein (inferred from mouse homologs). Transcription of PTGDS is directly activated by SOX9 (inferred from mouse homologs).

Step 12. SOX9, NR5A1 (SF1), and GATA4 bind the AMH gene
Equation: GATA4 + NR5A1 + SOX9 + AMH gene => SOX9:NR5A1:GATA4:AMH gene
Compartment: nucleoplasm
SOX9, NR5A1 (SF1), and GATA4 bind the promoter of the AMH gene (De Santa Barbara et al. 1998 and inferred from mouse homologs). SOX9 and NR5A1 interact directly (De Santa Barbara et al. 1998).
Where:
  SOX9:NR5A1:GATA4:AMH gene = complex of GATA4, NR5A1, SOX9, AMH gene
Evidence (PubMed): 9774680
Leads to: step 13

Step 13. Expression of AMH in testis differentiation
Equation: AMH gene [nucleoplasm] => AMH [extracellular region]
Positive regulators: SOX9:NR5A1:GATA4:AMH gene [nucleoplasm]
In differentiating Sertoli cells of the testis, the AMH gene is transcribed to yield mRNA and the mRNA is translated to yield AMH protein (De Santa Barbara et al. 1998, Rahmoun et al. 2017, and inferred from mouse homologs). SOX9, NR5A1 (SF1), and GATA4 bind the promoter of the AMH gene and activate transcription (De Santa Barbara et al. 1998, Rahmoun et al. 2017, and inferred from mouse homologs). AMH is secreted and acts via the AMHR receptor to suppress formation of the Mullerian duct.
Evidence (PubMed): 28472341, 9774680

Step 14. SOX9 binds the FGF9 gene
Equation: SOX9 + FGF9 gene => SOX9:FGF9 gene
Compartment: nucleoplasm
SOX9 binds the promoter of the FGF9 gene (inferred from mouse homologs)
Where:
  SOX9:FGF9 gene = complex of SOX9, FGF9 gene
Leads to: step 15

Step 15. Expression of FGF9 in testis differentiation
Equation: FGF9 gene [nucleoplasm] => FGF9 [extracellular region]
Positive regulators: SOX9:FGF9 gene [nucleoplasm]
The FGF9 gene is transcribed to yield mRNA and the mRNA is translated to yield FGF9 protein (inferred from mouse homologs). In the developing testis, FGF9 transcription is activated by SOX9 (inferred from mouse homologs).

Step 16. SOX9 binds the DHH gene
Equation: DHH gene + SOX9 => SOX9:DHH gene
Compartment: nucleoplasm
SOX9 binds the promoter of the DHH gene (inferred from mouse homologs).
Where:
  SOX9:DHH gene = complex of DHH gene, SOX9

Step 17. SOX9 binds the SOX9 gene
Equation: SOX9 + SRY:NR5A1:SOX9 gene => SOX9:NR5A1:SOX9 gene
Compartment: nucleoplasm
SOX9 together with NR5A1 (SF1) binds the TES enhancer and other enhancers upstream of the SOX coding region (Croft et al. 2018 and inferred from mouse homologs) and thereby activates its own expression. As SRY expression decreases during testis differentiation, SOX9 and, later, DMRT1 become responsible for maintaining expression of SOX9.
Evidence (PubMed): 30552336

Step 18. Expression of DHH in testis differentiation
Equation: DHH gene [nucleoplasm] => DHH(23-?) [extracellular region]
Positive regulators: SOX9:DHH gene [nucleoplasm]
The DHH gene is transcribed to yield mRNA and the mRNA is translated to yield DHH protein (Rahmoun et al. 2017 and inferred from mouse homologs). Transcription of DHH is directly activated by SOX9 (inferred from mouse homologs). DHH is secreted from pre-Sertoli cells (Rahmoun et al. 2017 and inferred from mouse homologs) and acts via the PTCH1 receptor to regulate testis development.
Evidence (PubMed): 28472341

Members (13): AMH, DHH, DMRT1, FGF9, FOXL2, GATA4, NR5A1, PTGDS, SOX9, SRY, WNT4, WT1, ZFPM2